Text mining of the figure suggests these Homo sapiens genes: MYD88, TUB, ATF2, REL, CYLD, TAB2, FADD

Caption: Biochemical model of interactions of Toll and Imd pathways in D. melanogaster as a response to microbial infection. The immune response in D. melanogaster involves the activation or inhibition of multiple pathways, such as RAS/MAPK, JNK, or JAK/STAT. The observed expression change corresponding to the experiment conditions and mutants is shown in blue (upregulation) or red (downregulation). With orange-filled or orange-bordered squares, we indicate that the respective gene significantly varies its expression in infected and uninfected γCOP14a/γCOP14a males. With green-filled or green-bordered triangles we indicate a gene that significantly varies its expression in infected and, respectively, uninfected γCOPS057302/TM6B males. Unmarked components of the pathway did not show any statistically significant expression change. Created with BioRender.com (accessed on 24 February 2022).
Paper: Mutations of γCOP Gene Disturb Drosophila melanogaster Innate Immune Response to Pseudomonas aeruginosa. Mariana Carmen Chifiriuc, et al. Int J Mol Sci. 2022 Jun;23(12):6499. PMC9223523, F5
Pathway figure: Mutations of GCOP Gene Disturb Drosophila melanogaster Innate Immune Response to Pseudomonas aeruginosa
